Pathway figure: Branch pathway of aromatic amino acid biosynthesis
Paper: Research Progress of Betalain in Response to Adverse Stresses and Evolutionary Relationship Compared with Anthocyanin. Ge Li, et al. Molecules. 2019 Sep;24(17):3078. PMC6749444, Figure 6

Caption: Branch pathway of aromatic amino acid biosynthesis. A—Anthranilate synthase; B—Chorismate mutase P-prephenate dehydrase; C—Chorismate mutase T-prephenate dehydrogenase; D—transaminase; E—phenylalanine hydroxylase.
